Adult-Onset Idiopathic Focal Dystonias
Organism: Homo sapiens
Source: DisGeNet, disease

Members (7):
- ALDH5A1, GLRA1, GNAL, KMT2B, PRKRA, THAP1, TOR1A